# LTC4S (leukotriene C4 synthase)

Organism: Homo sapiens
Source: PhosphoSitePlus regulatory sites

Modified sites with a known effect (1):
- S36 phosphorylation: ARRAFRVsPPLTTGP | domain MAPEG | function: enzymatic activity, inhibited; protein conformation | PMID 27365393

Protein type: EC 4.4.1.20; Endoplasmic reticulum; Lipid Metabolism - arachidonic acid; Lyase; Membrane protein, integral; Membrane protein, multi-pass; Nuclear envelope
UniProt: Q16873
